Organism: Saccharomyces cerevisiae
Category: Protein Pathway / Kinase Signaling; Gene Regulatory; Cellular Response

## Description
The TOR signalling pathway is responsible for the cellular reactions towards nutrient and energy availability and hypoxia/stress. When TOR1/2 is activated, it activates TAP42 which in turn can inhibit SIT4 . I can also activate TAP41 phosphorylation. The enzyme SIT4 activates the dephosphorylation of TIP41 which in turn inhibits TAP42. The enzyme SIT4 also activates the dephosphorylation of Ure2-Gln3 complex and the separation of Ure2 and Gln3. Gln3 then gets incorporated into the nucleus resulting in the transcription of GLN1, GLT1,GDH1,GDH2,GAP1,MEP2,DAL3,PUT1 which are incorporated into Nitrogen Utilization

## Proteins
Serine/threonine-protein kinase TOR1 (TOR1, P35169); Type 2A phosphatase-associated protein 42 (TAP42, Q04372); Serine/threonine-protein kinase TOR2 (TOR2, P32600); Transcriptional regulator URE2 (URE2, P23202); Serine/threonine-protein phosphatase PP1-1 (SIT4, P20604); Type 2A phosphatase activator TIP41 (TIP41, Q12199); Nitrogen regulatory protein GLN3 (GLN3, P18494)

## Metabolites
Phosphate; Sirolimus

## Reactions and transport
1. Type 2A phosphatase activator TIP41 (TIP41) => Type 2A phosphatase activator TIP41 (TIP41) + Phosphate; catalysed by Serine/threonine-protein phosphatase PP1-1 (SIT4)
2. Type 2A phosphatase activator TIP41 (TIP41) + Phosphate => Type 2A phosphatase activator TIP41 (TIP41); catalysed by Serine/threonine-protein kinase TOR (TOR1, TOR2); EC 2.7.11.1
3. URE2–GLN3 (URE2, GLN3) => Transcriptional regulator URE2 (URE2) + Nitrogen regulatory protein GLN3 (GLN3) + Phosphate; catalysed by Serine/threonine-protein phosphatase PP1-1 (SIT4)
4. Transport: Nitrogen regulatory protein GLN3 (GLN3) [Cytosol] => Nitrogen regulatory protein GLN3 (GLN3) [Nucleus]

## Regulation
Type 2A phosphatase-associated protein 42 (TAP42) inhibits (-) Serine/threonine-protein phosphatase PP1-1 (SIT4)
Serine/threonine-protein kinase TOR (TOR1, TOR2) activates (+) Type 2A phosphatase-associated protein 42 (TAP42)
Sirolimus inhibits (-) Serine/threonine-protein kinase TOR (TOR1, TOR2)

## References
PMID 10604478, PMID 8186460, PMID 8413204, PMID 8840504, PMID 8387896, PMID 8846782, PMID 8196765, PMID 1990286, PMID 7909170, PMID 12177423, PMID 1682800, PMID 9169868, PMID 24374639, PMID 2537149, PMID 9169867, PMID 8756348, PMID 9169872

Pathway: TOR Signalling Pathway: Rapamycin-Based Repression (SMP0002409, PW002514)